Arl6ip5 (ADP-ribosylation factor-like 6 interacting protein 5)
Mus musculus, TRRUST v2

Content: regulatory links found by sentence-based text mining and checked by hand

Activated targets (1):
- Xrcc1 (X-ray repair complementing 1): PMID 17462538

Repressed targets (1):
- Parp1 (poly (ADP-ribose) polymerase family, member 1): PMID 17462538
